Schematic model for the regulation of axon regeneration by INA-1–CED-10–JNK signaling pathway
The Core Molecular Machinery Used for Engulfment of Apoptotic Cells Regulates the JNK Pathway Mediating Axon Regeneration in Caenorhabditis elegans. Strahil Iv. Pastuhov, et al. J Neurosci. 2016 Sep 14;36(37):9710-9721. PMC6601946, F8

Possible Caenorhabditis elegans genes, matched automatically to the figure's text: ina-1, ced-12, ced-2, src-1, ced-5, ced-10, max-2
